Organism: Streptococcus equi subsp. zooepidemicus (strain H70)

Sub-pathway: AMP from IMP
Step 1 of 2: Adenylosuccinate synthetase, gene purA (SZO_18240), UniProt C0MFY0, EC 6.3.4.4
  IMP + L-aspartate + GTP = N(6)-(1,2-dicarboxyethyl)-AMP + GDP + phosphate + 2 H(+) [RHEA:15753]
  Cofactors: Mg(2+)
  Location: Cytoplasm
  Evidence for the pathway: by sequence model

Pathway: AMP biosynthesis via de novo pathway (purine metabolism) in Streptococcus equi subsp. zooepidemicus (strain H70).
